deoxyinosine
Danio rerio, Comparative Toxicogenomics Database, MeSH C012271

Effects on cell and tissue processes:
- [[chromic chloride results in increased abundance of Chromium] which affects purine nucleoside metabolic process] which results in decreased abundance of deoxyinosine, in Embryo, Nonmammalian (PMID 36727205)
- [[Potassium Dichromate results in increased abundance of Chromium] which affects purine nucleoside metabolic process] which results in decreased abundance of deoxyinosine, in Embryo, Nonmammalian (PMID 36727205)
